Organism: Mus musculus

Ligands in cell-cell communication lists:
Dsc1 (Desmocollin-1): listed by CellChatDB v2, ConnectomeDB2025, LIANA mouse consensus; DESMOSOME signalling; cell-cell contact; inferred from the human pair; PMID 27298358
Dsc2 (Desmocollin-2): listed by CellChatDB v2, ConnectomeDB2025, LIANA mouse consensus; DESMOSOME signalling; cell-cell contact; inferred from the human pair; PMID 27298358
Dsc3 (Desmocollin-3): listed by CellChatDB v2, ConnectomeDB2025, LIANA mouse consensus; DESMOSOME signalling; cell-cell contact; inferred from the human pair; PMID 27298358
[this receptor] (Desmoglein-3): listed by ConnectomeDB2025; inferred from the human pair; PMID 21098030

Receptor: Dsg3
Protein name: Desmoglein-3